MNXR117635: phosphatidylcholine--retinol O-acyltransferase

Reaction: a 1-lysophosphatidylcholine (MNXM1108089) + a cellular-retinol-binding protein (MNXM7159) + an 11-cis-retinyl ester (MNXM9666) = an 11-cis retinol-[cellular-retinol-binding-protein] (MNXM16929) + a phosphatidylcholine (MNXM726688)
Not balanced or not checked.
Compounds:
- a 1-lysophosphatidylcholine (MNXM1108089; metacycM:2-Acylglycero-Phosphocholines), C9H19NO7P*, charge 0, SMILES [*]C(=O)O[C@H](CO)COP(=O)([O-])OCC[N+](C)(C)C
- a cellular-retinol-binding protein (MNXM7159; metacycM:Cellular-Retinol-Binding-Proteins)
- an 11-cis-retinyl ester (MNXM9666; metacycM:11-Cis-Retinyl-Esters), C21H29O2*, charge 0, SMILES [*]C(=O)OC/C=C(C)/C=C\C=C(C)\C=C\C1=C(C)CCCC1(C)C
- an 11-cis retinol-[cellular-retinol-binding-protein] (MNXM16929; metacycM:CRPB-11-Cis-Retinol), C20H30O*, charge 0, SMILES [*]~OC/C=C(C)/C=C\C=C(C)\C=C\C1=C(C)CCCC1(C)C
- a phosphatidylcholine (MNXM726688; metacycM:PHOSPHATIDYLCHOLINE), C10H19NO8P*2, charge 1, SMILES [*]C(=O)OC[C@H](COP(=O)(O)OCC[N+](C)(C)C)OC([*])=O
EC numbers: 2.3.1.135 (phosphatidylcholine--retinol O-acyltransferase)

The same reaction in each source database:
- MetaCyc RXN-12563: an 11-cis retinol-[cellular-retinol-binding-protein] + a phosphatidylcholine => a cellular-retinol-binding protein + an 11-cis-retinyl ester + a 1-lysophosphatidylcholine
